PLCXD2 (Homo sapiens): relations recorded in Recon X
The pairs below are inferred automatically from reactions and complexes. Any citations are for those, not for the pair itself.

PLCXD2 catalyses a step that follows the step catalysed by CDIPT [PMID 1644792, 2167438, 2425833, 7607669, 7612006, 7633416 and 17 more]; INPP5B [PMID 1644792, 2167438, 7607669, 7612006, 7633416, 7721860 and 20 more]; INPP5E [PMID 1644792, 2167438, 7607669, 7612006, 7633416, 7721860 and 20 more]; OCRL [PMID 1644792, 2167438, 7607669, 7612006, 7633416, 7721860 and 20 more]; PI4K2A [PMID 164238, 1644792, 2167438, 7607669, 7612006, 7633416 and 22 more]; PI4KB [PMID 164238, 1644792, 2167438, 7607669, 7612006, 7633416 and 22 more]; PIP4K2A [PMID 164238, 1644792, 2167438, 7607669, 7612006, 7633416 and 20 more]; PIP4K2B [PMID 164238, 1644792, 2167438, 7607669, 7612006, 7633416 and 20 more]; PIP4K2C [PMID 164238, 1644792, 2167438, 7607669, 7612006, 7633416 and 20 more]; PIP5K1A [PMID 164238, 1644792, 2167438, 7607669, 7612006, 7633416 and 20 more]; PIP5K1B [PMID 164238, 1644792, 2167438, 7607669, 7612006, 7633416 and 20 more]; PIP5K1C [PMID 164238, 1644792, 2167438, 7607669, 7612006, 7633416 and 20 more]; PLD2 [PMID 1644792, 2167438, 3135804, 7607669, 7612006, 7633416 and 17 more]; SYNJ1 [PMID 1644792, 2167438, 7607669, 7612006, 7633416, 7721860 and 20 more]; SYNJ2 [PMID 1644792, 2167438, 7607669, 7612006, 7633416, 7721860 and 20 more].
PLCXD2 catalyses a step that precedes the step catalysed by CEPT1 [PMID 1644792, 2167438, 7607669, 7612006, 7633416, 7789993 and 16 more]; CHPT1 [PMID 1644792, 2167438, 7607669, 7612006, 7633416, 7789993 and 16 more]; DGAT1 [PMID 1644792, 2167438, 7607669, 7612006, 7633416, 7789993 and 17 more]; DGAT2 [PMID 1644792, 2167438, 7607669, 7612006, 7633416, 7789993 and 17 more]; DGKA [PMID 1644792, 2167438, 7607669, 7612006, 7633416, 7789993 and 16 more]; DGKB [PMID 1644792, 2167438, 7607669, 7612006, 7633416, 7789993 and 16 more]; DGKD [PMID 1644792, 2167438, 7607669, 7612006, 7633416, 7789993 and 16 more]; DGKG [PMID 1644792, 2167438, 7607669, 7612006, 7633416, 7789993 and 16 more]; DGKH [PMID 1644792, 2167438, 7607669, 7612006, 7633416, 7789993 and 16 more]; DGKI [PMID 1644792, 2167438, 7607669, 7612006, 7633416, 7789993 and 16 more]; DGKQ [PMID 1644792, 2167438, 7607669, 7612006, 7633416, 7789993 and 16 more]; DGKZ [PMID 1644792, 2167438, 7607669, 7612006, 7633416, 7789993 and 16 more]; IMPA1 [PMID 1377913, 1644792, 2167438, 2906139, 7607669, 7612006 and 19 more]; IMPA2 [PMID 1377913, 1644792, 2167438, 2906139, 7607669, 7612006 and 19 more]; INPP1 [PMID 1644792, 2167438, 2906139, 7607669, 7612006, 7633416 and 18 more]; INPP5A [PMID 1644792, 2167438, 2906139, 7607669, 7612006, 7633416 and 27 more]; INPP5B [PMID 1644792, 2167438, 2906139, 7607669, 7612006, 7633416 and 27 more]; INPP5D [PMID 1644792, 2167438, 2906139, 7607669, 7612006, 7633416 and 27 more]; INPP5E [PMID 1644792, 2167438, 2906139, 7607669, 7612006, 7633416 and 27 more]; INPPL1 [PMID 1644792, 2167438, 2906139, 7607669, 7612006, 7633416 and 27 more]; ITPKA [PMID 1644792, 1654894, 2167438, 2906139, 7607669, 7612006 and 19 more]; ITPKC [PMID 1644792, 1654894, 2167438, 2906139, 7607669, 7612006 and 19 more]; LPL [PMID 1644792, 1969408, 2167438, 7607669, 7612006, 7633416 and 17 more]; SELENOI [PMID 1644792, 2167438, 7607669, 7612006, 7633416, 7789993 and 16 more]; SYNJ1 [PMID 1644792, 2167438, 2906139, 7607669, 7612006, 7633416 and 27 more].
PLCXD2 controls consumption of 1-phosphatidyl-1D-myo-inositol 4,5-bisphosphate [PMID 1644792, 2167438, 7607669, 7612006, 7633416, 7789993 and 16 more]; 1-phosphatidyl-1D-myo-inositol 4-phosphate(3-) [PMID 1644792, 2167438, 7607669, 7612006, 7633416, 7789993 and 16 more]; 1-phosphatidyl-1D-myo-inositol(1-) [PMID 1644792, 2167438, 7607669, 7612006, 7633416, 7789993 and 16 more].
PLCXD2 controls production of 1D-myo-inositol 1,4,5-trisphosphate(6-) [PMID 1644792, 2167438, 7607669, 7612006, 7633416, 7789993 and 16 more]; 1D-myo-inositol 1,4-bisphosphate(4-) [PMID 1644792, 2167438, 7607669, 7612006, 7633416, 7789993 and 16 more]; 1D-myo-inositol 1-phosphate(2-) [PMID 1644792, 2167438, 7607669, 7612006, 7633416, 7789993 and 16 more]; diglyceride [PMID 1644792, 2167438, 7607669, 7612006, 7633416, 7789993 and 16 more].